MNXR196281: 4-amino-4-deoxy-alpha-L-arabinopyranosyl ditrans,octacis-undecaprenyl phosphate:KDO2-lipid A 4-amino-4-deoxy-alpha-L-arabinopyranosyltransferase

Reaction: alpha-Kdo-(2->4)-alpha-Kdo-(2->6)-[4-P-L-Ara4N]-lipid A + di-trans,octa-cis-undecaprenyl phosphate = 4-amino-4-deoxy-alpha-L-arabinopyranosyl di-trans,octa-cis-undecaprenyl phosphate + 4 H(+) + alpha-Kdo-(2->4)-alpha-Kdo-(2->6)-lipid A (E. coli)
Mass and charge balanced.
Compounds:
- alpha-Kdo-(2->4)-alpha-Kdo-(2->6)-[4-P-L-Ara4N]-lipid A (MNXM10669; keggC:C19890), C115H211N3O42P2, charge 0, SMILES CCCCCCCCCCCCCC(=O)O[C@H](CCCCCCCCCCC)CC(=O)O[C@@H]1[C@@H](NC(=O)C[C@@H](CCCCCCCCCCC)OC(=O)CCCCCCCCCCC)[C@H](OC[C@H]2O[C@H](OP(=O)(O)O)[C@H](NC(=O)C[C@H](O)CCCCCCCCCCC)[C@@H](OC(=O)C[C@H](O)CCCCCCCCCCC)[C@@H]2O)O[C@H](CO[C@]2(C(=O)O)C[C@@H](O[C@]3(C(=O)O)C[C@@H](O)[C@@H](O)[C@@H]([C@H](O)CO)O3)[C@@H](O)[C@@H]([C@H](O)CO)O2)[C@H]1OP(=O)(O)O[C@H]1OC[C@H](N)[C@H](O)[C@H]1O
- di-trans,octa-cis-undecaprenyl phosphate (MNXM1372532; chebi:60392), C55H89O4P, charge -2, SMILES CC(C)=CCC/C(C)=C/CC/C(C)=C/CC/C(C)=C\CC/C(C)=C\CC/C(C)=C\CC/C(C)=C\CC/C(C)=C\CC/C(C)=C\CC/C(C)=C\CC/C(C)=C\COP(=O)([O-])[O-]
- 4-amino-4-deoxy-alpha-L-arabinopyranosyl di-trans,octa-cis-undecaprenyl phosphate (MNXM1365325; chebi:60463), C60H100NO7P, charge 0, SMILES CC(C)=CCC/C(C)=C/CC/C(C)=C/CC/C(C)=C\CC/C(C)=C\CC/C(C)=C\CC/C(C)=C\CC/C(C)=C\CC/C(C)=C\CC/C(C)=C\CC/C(C)=C\COP(=O)([O-])O[C@@H]1OC[C@H]([NH3+])[C@H](O)[C@H]1O
- H(+) (MNXM1; mnx:PROTON), H, charge 1, SMILES [H+]
- alpha-Kdo-(2->4)-alpha-Kdo-(2->6)-lipid A (E. coli) (MNXM730505; chebi:58540), C110H196N2O39P2, charge -6, SMILES CCCCCCCCCCCCCC(=O)O[C@H](CCCCCCCCCCC)CC(=O)O[C@@H]1[C@@H](NC(=O)C[C@@H](CCCCCCCCCCC)OC(=O)CCCCCCCCCCC)[C@H](OC[C@H]2O[C@H](OP(=O)([O-])[O-])[C@H](NC(=O)C[C@H](O)CCCCCCCCCCC)[C@@H](OC(=O)C[C@H](O)CCCCCCCCCCC)[C@@H]2O)O[C@H](CO[C@]2(C(=O)[O-])C[C@@H](O[C@]3(C(=O)[O-])C[C@@H](O)[C@@H](O)[C@@H]([C@H](O)CO)O3)[C@@H](O)[C@@H]([C@H](O)CO)O2)[C@H]1OP(=O)([O-])[O-]
EC numbers: 2.4.2.43 (lipid IVA 4-amino-4-deoxy-L-arabinosyltransferase)

The same reaction in each source database:
- ModelSEED rxn16623 (4-amino-4-deoxy-alpha-L-arabinopyranosyl ditrans,octacis-undecaprenyl phosphate:KDO2-lipid A 4-amino-4-deoxy-alpha-L-arabinopyranosyltransferase; R09781): kdo2-lipid a + Undecaprenyl phosphate alpha-L-Ara4N = di-trans,poly-cis-Undecaprenyl phosphate + alpha-Kdo-(2->4)-alpha-Kdo-(2->6)-[4-P-L-Ara4N]-lipid A
